Hpcal1 (MGI:MGI:1855689)
GO-CAM causal activity model. Organism: Mus musculus.

Annotated activities:
- Hpcal1 has no recorded biological process [no data found: GO_REF:0000015]
- Hpcal1 has protein binding; input Cyb5r4 [physical interaction: PMID 14739275]